Receptor-type tyrosine-protein phosphatase O (gene PTPRO, UniProt Q16827, HMDBP08948, locus 12p13-p12); also called Glomerular epithelial protein 1, PTP-U2, PTPase U2, Protein tyrosine phosphatase U2, R-PTP-O

Organism: Homo sapiens
Type: enzyme
EC: 3.1.3.48
Location: Membrane; Single-pass type I membrane protein
General function: Involved in phosphatase activity
Specific function: Possesses tyrosine phosphatase activity. Plays a role in regulating the glomerular pressure/filtration rate relationship through an effect on podocyte structure and function (By similarity).
Domains: fn3 (PF00041), Y_phosphatase (PF00102)

Reactions:
Protein tyrosine phosphate + Water = protein tyrosine + Phosphate (experimental data)

Associated metabolites:
Phosphate; Water

Gene Ontology:
Biological process: negative regulation of neuron projection development; axon guidance; glomerular visceral epithelial cell differentiation; lamellipodium assembly; monocyte chemotaxis; negative regulation of canonical Wnt receptor signaling pathway; negative regulation of cell-substrate adhesion; negative regulation of glomerular filtration; negative regulation of retinal ganglion cell axon guidance; slit diaphragm assembly
Cellular component: growth cone; lateral plasma membrane; lamellipodium; axon; integral to plasma membrane; dendritic spine; apical plasma membrane
Function: protein tyrosine phosphatase activity; catalytic activity; phosphoprotein phosphatase activity; phosphatase activity; phosphoric ester hydrolase activity; hydrolase activity; hydrolase activity, acting on ester bonds
Molecular function: Wnt-protein binding; transmembrane receptor protein tyrosine phosphatase activity; protein homodimerization activity
Process: phosphorus metabolic process; phosphate metabolic process; dephosphorylation; cellular metabolic process; protein amino acid dephosphorylation; metabolic process

References:
PMID 15489334, PMID 19167335, PMID 7753550, PMID 7665166